Candidate Homo sapiens genes, from OCR of the figure and alias matching: EGFR, CTNNB1, APC, GSK3B, BMF, CCND1
Candidate Mus musculus genes, from OCR of the figure and alias matching: Egfr, ras, Ctnnb1, Apc, Gsk3b, Pt, Bmf, Ccnd1

Caption: MAPK signalling cooperates with loss of APC to promote adenoma development. The tumour suppressive function of APC lies in its ability to bind β-catenin, leading to phosphorylation of β-catenin by GSK3β and its subsequent degradation. Activation of the MAPK/ERK pathway can mediate β-catenin stabilization through ERK-mediated inhibition of GSK3β. Stabilized β-catenin primarily mediates its oncogenic effects through transcriptional activation of target genes such as MYC. Pro-oncogenic MYC is vital for APC-mediated tumorigenesis. ERK can further drive tumour formation in the context of APC loss by stabilizing Myc though post-translational modifications. Abbreviations: MEK, mitogen-activated protein kinase kinase; ERK, extracellular signal-regulated kinase; EGFR, epidermal growth factor receptor; APC, adenomatous polyposis coli; GSK3β, Glycogen synthase kinase-3 beta; Axin, axis inhibition protein.
Paper: Paradoxical oncogenesis and the long term consequences of BRAF inhibition in melanoma. Geoffrey T. Gibney, et al. Nat Rev Clin Oncol. ;10(7):390-399. PMC3983565, F4
Pathway figure: MAPK signalling cooperates with loss of APC to promote adenoma development
